Oncolytic Virus-Induced Autophagy in Glioblastoma
Oncolytic Virus-Induced Autophagy in Glioblastoma. Margarita Kamynina, et al. Cancers (Basel). 2021 Jul;13(14):3482. PMC8304501, F1

Autophagy regulation pathways in response to stress signal. The figure shows the pathway for the initiation of autophagy through the activation of a receptor tyrosine kinase. The autophagy process includes initiation, elongation, autophagosome formation, lysosome fusion, and degradation. The initiator complex is a base for launching the assembly of the autophagosomal membrane de novo. It consists of Beclin-1, Bcl-2, VPS (vacuolar protein sorting) kinase-34, and Atg14L proteins. The Atg5-Atg12 complex interacts with Atg16L1 and then participates in the elongation of the autophagosomal membrane. Atg4B cleaves LC3I to LC3II, which, after conjugation with PE (phosphatidylethanolamine), turns into an autophagosomal membrane-bound protein directly involved in membrane formation. After fusion, all membrane proteins (except LC3II) involved in this process leave the autophagosome.

Possible Homo sapiens genes, matched automatically to the figure's text: TSC1, TSC2, RHEB, DAPK1, PTEN, MTOR, UVRAG
Possible Mus musculus genes, matched automatically to the figure's text: Tsc1, Tsc2, Rheb, Dapk1, Pten, Mtor, Uvrag, baf
